Cofactor and Prosthetic Group Biosynthesis in Escherichia coli O157:H7 str. TW14359 (part 2 of 2)
Subsystem of iECSP_1301, a genome-scale metabolic model of Escherichia coli O157:H7 str. TW14359. It holds 228 reactions and 180 genes.

- Formaldehyde + Reduced glutathione <=> Hydroxymethylglutathione in the cytosol. Formaldehyde glutathione ligase (spontaneous) (EC 4.4.1.22), spontaneous (no gene).
- Hydroxymethylglutathione + NAD+ <=> S-Formylglutathione + H+ + NADH in the cytosol. Formaldehyde dehydrogenase (EC 1.1.1.284), encoded by frmA [ECSP_0420].
- S-Formylglutathione + H2O => Formate + Reduced glutathione + H+ in the cytosol. S-Formylglutathione hydralase (EC 3.1.2.12), encoded by yeiG [ECSP_3032] or frmB [ECSP_0419].
- Oxidized glutathione + H+ + NADPH <=> 2 Reduced glutathione + NADP+ in the cytosol. Glutathione oxidoreductase (EC 1.8.1.7), encoded by gor [ECSP_4480].
- L-Glutamate + 2-Oxo-3-hydroxy-4-phosphobutanoate <=> 2-Oxoglutarate + O-Phospho-4-hydroxy-L-threonine in the cytosol. O-Phospho-4-hydroxy-L-threonine:2-oxoglutarate aminotransferase (EC 2.6.1.52), encoded by serC [ECSP_1011].
- 2-Oxoglutarate + H+ + Isochorismate => 2-succinyl-5-enolpyruvyl-6-hydroxy-3-cyclohexene-1-carboxylate + CO2 in the cytosol. 2-succinyl-5-enolpyruvyl-6-hydroxy-3-cyclohexene-1-carboxylate synthase (EC 2.2.1.9), encoded by menD [ECSP_3142].
- 2-succinyl-5-enolpyruvyl-6-hydroxy-3-cyclohexene-1-carboxylate => 2-Succinyl-6-hydroxy-2,4-cyclohexadiene-1-carboxylate + Pyruvate in the cytosol. 2-succinyl-6-hydroxy-2,4-cyclohexadiene 1-carboxylate synthase (EC 4.2.99.20), encoded by yfbB [ECSP_3141].
- 2-Succinyl-6-hydroxy-2,4-cyclohexadiene-1-carboxylate => H2O + O-Succinylbenzoate in the cytosol. O-succinylbenzoate-CoA synthase (EC 4.2.1.113), encoded by menC [ECSP_3139].
- ATP + CoA + O-Succinylbenzoate => AMP + Diphosphate + O-Succinylbenzoyl-CoA in the cytosol. O-succinylbenzoate-CoA ligase (EC 6.2.1.26), encoded by menE [ECSP_3138].
- H+ + O-Succinylbenzoyl-CoA => 1,4-dihydroxy-2-napthoyl-CoA + H2O in the cytosol. 1,4-dihydroxy-2-napthoyl-CoA synthase, encoded by menB [ECSP_3140].
- 1,4-dihydroxy-2-napthoyl-CoA + H2O => CoA + 1,4-Dihydroxy-2-naphthoate + H+ in the cytosol. 1,4-dihydroxy-2-napthoyl-CoA thioesterase, encoded by ybgC [ECSP_0789].
- O-Succinylbenzoyl-CoA => CoA + 1,4-Dihydroxy-2-naphthoate in the cytosol. Naphthoate synthase (EC 4.1.3.36), encoded by menB [ECSP_3140].
- H2O + O-Phospho-4-hydroxy-L-threonine => 4-Hydroxy-L-threonine + Phosphate in the cytosol. 4-Hydroxy-L-threonine synthase (EC 4.2.3.1), encoded by thrC [ECSP_0004].
- 4-Hydroxy-L-threonine + ATP => ADP + H+ + O-Phospho-4-hydroxy-L-threonine in the cytosol. 4-Hydroxy-L-threonine kinase (EC 2.7.1), encoded by ECSP_0003.
- 5-amino-1-(5-phospho-D-ribosyl)imidazole + H2O + NAD+ => 4-Amino-2-methyl-5-phosphomethylpyrimidine + 2 Formate + 3 H+ + NADH in the cytosol. 4-amino-2-methyl-5-phosphomethylpyrimidine synthetase, encoded by thiC [ECSP_5064].
- 4-Amino-2-methyl-5-phosphomethylpyrimidine + ATP => 2-Methyl-4-amino-5-hydroxymethylpyrimidine diphosphate + ADP in the cytosol. Phosphomethylpyrimidine kinase (EC 2.7.4.7), encoded by thiD [ECSP_2898].
- 2-Methyl-4-amino-5-hydroxymethylpyrimidine diphosphate + H2O => 4-Amino-2-methyl-5-phosphomethylpyrimidine + H+ + Phosphate in the cytosol. 2-Methyl-4-amino-5-hydroxymethylpyrimidine diphosphatase, encoded by cof [ECSP_0514] or nudJ [ECSP_1514].
- L-Aspartate + O2 => Hydrogen peroxide + H+ + Iminoaspartate in the cytosol. L-aspartate oxidase (EC 1.4.3.16), encoded by nadB [ECSP_3520].
- Dihydroxyacetone phosphate + Iminoaspartate => 2 H2O + Phosphate + Quinolinate in the cytosol. Quinolinate synthase (EC 2.5.1.72), encoded by nadA [ECSP_0802].
- 2 H+ + 5-Phospho-alpha-D-ribose 1-diphosphate + Quinolinate => CO2 + Nicotinate D-ribonucleotide + Diphosphate in the cytosol. Nicotinate-nucleotide diphosphorylase (carboxylating) (EC 2.4.2.19), encoded by nadC [ECSP_0110].
- 5,6-Dimethylbenzimidazole + Nicotinate D-ribonucleotide => N1-(5-Phospho-alpha-D-ribosyl)-5,6-dimethylbenzimidazole + H+ + Nicotinate in the cytosol. Nicotinate-nucleotide dimethylbenzimidazole phosphoribosyltransferase (EC 2.4.2.21), encoded by cobT [ECSP_2656].
- N1-(5-Phospho-alpha-D-ribosyl)-5,6-dimethylbenzimidazole + H2O => Phosphate + N1-(alpha-D-ribosyl)-5,6-dimethylbenzimidazole in the cytosol. Alpha-ribazole 5-phosphate phosphatase (EC 3.1.3.73), encoded by cobC [ECSP_0691].
- Adenosine-GDP-cobinamide + N1-(alpha-D-ribosyl)-5,6-dimethylbenzimidazole => Adenosylcobalamin + GMP + H+ in the cytosol. Adenosylcobalamin 5'-phosphate synthase (EC 2.7.8.26), encoded by cobS [ECSP_2657].
- ATP + Cob(I)alamin + H+ <=> Adenosylcobalamin + Inorganic triphosphate in the cytosol. Cob(I)alamin adenosyltransferase (EC 2.5.1.17), encoded by btuR [ECSP_1788].
- ATP + Cobinamide + H+ <=> Adenosyl cobinamide + Inorganic triphosphate in the cytosol. Cobinamide adenyltransferase (EC 2.5.1.17), encoded by btuR [ECSP_1788].
- Adenosyl cobinamide + ATP => Adenosyl cobinamide phosphate + ADP + H+ in the cytosol. Adenosyl cobinamide kinase (EC 2.7.1.156), encoded by cobU [ECSP_2658].
- Adenosyl cobinamide phosphate + GTP + H+ => Adenosine-GDP-cobinamide + Diphosphate in the cytosol. Adenosyl cobinamide phosphate guanyltransferase (EC 2.7.7.62), encoded by cobU [ECSP_2658].
- N1-(5-Phospho-alpha-D-ribosyl)-5,6-dimethylbenzimidazole + Adenosine-GDP-cobinamide => Adenosylcobalamin-phosphate + GMP + H+ in the cytosol. Adenosylcobalamin phosphate synthase, encoded by cobS [ECSP_2657].
- Adenosylcobalamin-phosphate [cytosol] + H2O [periplasm] => Adenosylcobalamin [cytosol] + Phosphate [periplasm]. Adenosylcobalamin phosphate phosphatase, encoded by cobC [ECSP_0691].
- ATP + H2O + Nicotinate + 5-Phospho-alpha-D-ribose 1-diphosphate => ADP + Nicotinate D-ribonucleotide + Phosphate + Diphosphate in the cytosol. Nicotinic acid mononucleotide pyrophosphorylase (EC 6.3.4.21), encoded by pncB [ECSP_1036].
- L-Aspartate + H+ => Beta-Alanine + CO2 in the cytosol. Aspartate 1-decarboxylase (EC 4.1.1.15, 4.1.1.11), encoded by panD [ECSP_0132].
- Beta-Alanine + ATP + (R)-Pantoate => AMP + H+ + (R)-Pantothenate + Diphosphate in the cytosol. Pantothenate synthase (EC 6.3.2.1), encoded by panC [ECSP_0134].
- ATP + (R)-Pantothenate => D-4'-Phosphopantothenate + ADP + H+ in the cytosol. Pantothenate kinase (EC 2.7.1.33), encoded by coaA [ECSP_5045].
- D-4'-Phosphopantothenate + CTP + L-Cysteine => N-((R)-4-Phosphopantothenoyl)-L-cysteine + CMP + H+ + Diphosphate in the cytosol. Phosphopantothenate-cysteine ligase (EC 6.3.2.5), encoded by dfp [ECSP_4633].
- N-((R)-4-Phosphopantothenoyl)-L-cysteine + H+ => CO2 + Pantetheine 4'-phosphate in the cytosol. Phosphopantothenoylcysteine decarboxylase (EC 4.1.1.36), encoded by dfp [ECSP_4633].
- ATP + H+ + Pantetheine 4'-phosphate => Dephospho-CoA + Diphosphate in the cytosol. Pantetheine-phosphate adenylyltransferase (EC 2.7.7.3), encoded by coaD [ECSP_4628].
- ATP + Dephospho-CoA => ADP + CoA + H+ in the cytosol. Dephospho-CoA kinase (EC 2.7.1.24), encoded by coaE [ECSP_0105].
- ATP + Dephospho-CoA => 2'-(5''-triphosphoribosyl)-3'-dephospho-CoA + Adenine in the cytosol. Triphosphoribosyl-dephospho-CoA synthase (EC 2.4.2.52), encoded by citG [ECSP_0667].
- L-Aspartate + Ubiquinone-8 => H+ + Iminoaspartate + Ubiquinol-8 in the cytosol. L-aspartate oxidase, encoded by nadB [ECSP_3520].
- L-Aspartate + Menaquinone 8 => H+ + Iminoaspartate + Menaquinol 8 in the cytosol. L-aspartate oxidase, encoded by nadB [ECSP_3520].
- L-Aspartate + Fumarate => H+ + Iminoaspartate + Succinate in the cytosol. L-aspartate oxidase (EC 1.5.99), encoded by nadB [ECSP_3520].
- Apoprotein + CoA => Acyl carrier protein + H+ + Adenosine 3',5'-bisphosphate in the cytosol. Acyl-carrier protein synthase (EC 2.7.8.7), encoded by acpT [ECSP_4449] or acpS [ECSP_3508].
- Chorismate => 4-Hydroxybenzoate + Pyruvate in the cytosol. Chorismate pyruvate lyase (EC 4.1.3.40), encoded by ubiC [ECSP_5117].
- GTP + H2O => Cyclic pyranopterin monophosphate + Diphosphate in the cytosol. Cyclic pyranopterin monophosphate synthase (EC 4.1.99.18), encoded by moaA [ECSP_0877] and moaC [ECSP_0879].
- 2,3-dihydroxybenzoylserine + H2O => 2,3-Dihydroxybenzoate + L-Serine in the cytosol. 2,3-dihydroxybenzoylserine hydrolase, no gene assigned.
- 2,3-Dihydro-2,3-dihydroxybenzoate + NAD+ <=> 2,3-Dihydroxybenzoate + H+ + NADH in the cytosol. 2,3-dihydro-2,3-dihydroxybenzoate dehydrogenase (EC 1.3.1.28), encoded by entA [ECSP_0650].
- 2,3-Dihydroxybenzoate + ATP + H+ => (2,3-Dihydroxybenzoyl)adenylate + Diphosphate in the cytosol. 2,3-dihydroxybenzoate adenylate synthase (EC 2.7.7.58), encoded by entE [ECSP_0648].
- 3 (2,3-Dihydroxybenzoyl)adenylate + 3 L-seryl-AMP => 6 AMP + Enterochelin + 9 H+ in the cytosol. Enterochelin synthase, encoded by entD [ECSP_0636].
- ATP + H+ + L-Serine <=> Diphosphate + L-seryl-AMP in the cytosol. (L-seryl)adenylate synthase, encoded by entF [ECSP_0640].
- ATP + 1-deoxy-D-xylulose => ADP + 1-deoxy-D-xylulose 5-phosphate + H+ in the cytosol. 1-Deoxy-D-xylulose kinase (EC 2.7.1), encoded by xylB [ECSP_4560].
- D-Erythrose 4-phosphate + H2O + NAD+ <=> 4-Phospho-D-erythronate + 2 H+ + NADH in the cytosol. Erythrose 4-phosphate dehydrogenase (EC 1.2.1.72), encoded by epd [ECSP_3893] or gapA [ECSP_2351].
- 4-Phospho-D-erythronate + NAD+ <=> H+ + NADH + 2-Oxo-3-hydroxy-4-phosphobutanoate in the cytosol. Erythronate 4-phosphate (4per) dehydrogenase (EC 1.1.1.290), encoded by pdxB [ECSP_3195].
- FAD + H+ + NADH => FADH2 + NAD+ in the cytosol. FAD reductase (EC 1.5.1.37, 1.5.1.36, 1.5.1.45), encoded by fre [ECSP_4897].
- FAD + H+ + NADPH => FADH2 + NADP+ in the cytosol. FAD reductase (EC 1.5.1.45, 1.5.1.30), encoded by cysI [ECSP_3712] and cysJ [ECSP_3713].
- ATP + GDP => AMP + H+ + Guanosine 3',5'-bis(diphosphate) in the cytosol. GDP diphosphokinase (EC 2.7.6.5), encoded by relA [ECSP_3736] or spoT [ECSP_4644].
- H2O + Guanosine 3',5'-bis(diphosphate) => GDP + Diphosphate in the cytosol. Guanosine-3',5'-bis(diphosphate) 3'-diphosphatase (EC 3.1.7.2), encoded by spoT [ECSP_4644].
- D-Ribulose 5-phosphate => 3,4-dihydroxy-2-butanone 4-phosphate + Formate + H+ in the cytosol. 3,4-Dihydroxy-2-butanone-4-phosphate synthase (EC 4.1.99.12), encoded by ribB [ECSP_4020].
- 4-(1-D-Ribitylamino)-5-aminouracil + 3,4-dihydroxy-2-butanone 4-phosphate => 6,7-Dimethyl-8-(1-D-ribityl)lumazine + 2 H2O + Phosphate in the cytosol. Riboflavin synthase (EC 2.5.1.9, 2.5.1.78), encoded by ribC [ECSP_2229].
- 2 6,7-Dimethyl-8-(1-D-ribityl)lumazine => 4-(1-D-Ribitylamino)-5-aminouracil + Riboflavin in the cytosol. Riboflavin synthase (EC 2.5.1.9), encoded by ribE [ECSP_0482].
- H+ + NADPH + Riboflavin => NADP+ + Reduced riboflavin in the cytosol. Flavin reductase (EC 1.5.1.41, 1.5.1.30), encoded by fre [ECSP_4897] or (cysI [ECSP_3712] and cysJ [ECSP_3713]).
- H+ + NADH + Riboflavin => NAD+ + Reduced riboflavin in the cytosol. Flavin reductase (NAD) (EC 1.5.1.41, 1.5.1.36), encoded by fre [ECSP_4897].
- ATP + Riboflavin => ADP + FMN + H+ in the cytosol. Riboflavin kinase (EC 2.7.1.26), encoded by ribF [ECSP_0026].
- ATP + FMN + H+ => FAD + Diphosphate in the cytosol. FMN adenylyltransferase (EC 2.7.7.2), encoded by ribF [ECSP_0026].
- FMN + H+ + NADH => Reduced FMN + NAD+ in the cytosol. FMN reductase (EC 1.5.1.41, 1.5.1.42, 1.5.1.36, 1.5.1.39, 1.5.1.-), encoded by ssuE [ECSP_1042] or fre [ECSP_4897].
- FMN + H+ + NADPH => Reduced FMN + NADP+ in the cytosol. FMN reductase (EC 1.5.1.38, 1.5.1.39, 1.5.1.-), encoded by fre [ECSP_4897] or ssuE [ECSP_1042] or (cysI [ECSP_3712] and cysJ [ECSP_3713]).
- 4-Methyl-5-(2-hydroxyethyl)-thiazole + ATP => 4-Methyl-5-(2-phosphoethyl)-thiazole + ADP + H+ in the cytosol. Hydroxyethylthiazole kinase (EC 2.7.1.50), encoded by thiM [ECSP_2899].
- Reduced glutathione + H2O => Cys Gly + L-Glutamate in the periplasm. Glutathione hydralase (periplasmic) (EC 3.4.19.13), encoded by ggt [ECSP_4399].
- GTP + H2O => 2-Amino-4-hydroxy-6-(erythro-1,2,3-trihydroxypropyl)dihydropteridine triphosphate + Formate + H+ in the cytosol. GTP cyclohydrolase I (EC 3.5.4.16), encoded by folE [ECSP_3031].
- 2-Amino-4-hydroxy-6-(erythro-1,2,3-trihydroxypropyl)dihydropteridine triphosphate + H2O => Acetaldehyde + 6-carboxy-5,6,7,8-tetrahydropterin + H+ + Inorganic triphosphate in the cytosol. 6-carboxy-5,6,7,8-tetrahydropterin synthase (EC 4.1.2.50), encoded by ygcM [ECSP_3714].
- 6-carboxy-5,6,7,8-tetrahydropterin + H+ => 7-deaza-7-carboxyguanine + Ammonium in the cytosol. 7-deaza-7-carboxyguanine synthase (EC 4.3.99.3), no gene assigned.
- ATP + 7-deaza-7-carboxyguanine + Ammonium => ADP + H2O + H+ + Phosphate + 7-cyano-7-carbaguanine in the cytosol. 7-cyano-7-carbaguanine synthase (EC 6.3.4.20), encoded by queC [ECSP_0512].
- 3 H+ + 2 NADPH + 7-cyano-7-carbaguanine => 2 NADP+ + 7-aminomethyl-7-deazaguanine in the cytosol. 7-cyano-7-deazaguanine reductase (EC 1.7.1.13), encoded by queF [ECSP_3746].
- 2-Amino-4-hydroxy-6-(erythro-1,2,3-trihydroxypropyl)dihydropteridine triphosphate <=> Dihydromonapterin-triphosphate in the cytosol. Dihydroneopterin triphosphate 2'-epimerase (EC 5.1.99.), encoded by folX [ECSP_3178].
- 2-Amino-4-hydroxy-6-(erythro-1,2,3-trihydroxypropyl)dihydropteridine triphosphate + H2O => Dihydroneopterin monophosphate + H+ + Diphosphate in the cytosol. Dihydroneopterin triphosphate pyrophosphatase (EC 3.6.1.67), encoded by mutT [ECSP_0102] or nudB [ECSP_2439].
- Dihydroneopterin monophosphate + H2O => Dihydroneopterin + Phosphate in the cytosol. Dihydroneopterin monophosphate dephosphorylase (EC 3.6.1.-), no gene assigned.
- Dihydroneopterin <=> 6-hydroxymethyl dihydropterin + Glycolaldehyde in the cytosol. Dihydroneopterin aldolase reversible (EC 4.1.2.25), encoded by folB [ECSP_4031].
- 6-hydroxymethyl dihydropterin + ATP => 6-hydroxymethyl-dihydropterin pyrophosphate + AMP + H+ in the cytosol. 6-hydroxymethyl-dihydropterin pyrophosphokinase (EC 2.7.6.3), encoded by folK [ECSP_0143].
- Dihydroneopterin <=> Dihydromonapterin in the cytosol. Dihydroneopterin epimerase, encoded by folB [ECSP_4031].
- Dihydromonapterin + H+ + NADPH => NADP+ + Tetrahydromonapterin in the cytosol. Dihydromonapterin reductase, encoded by folM [ECSP_2170].
- GTP + 3 H2O => 2,5-Diamino-6-(ribosylamino)-4-(3H)-pyrimidinone 5'-phosphate + Formate + 2 H+ + Diphosphate in the cytosol. GTP cyclohydrolase II (25drapp) (EC 3.5.4.25), encoded by ribA [ECSP_1797].
- 2,5-Diamino-6-(ribosylamino)-4-(3H)-pyrimidinone 5'-phosphate + H2O + H+ => 5-Amino-6-(5'-phosphoribosylamino)uracil + Ammonium in the cytosol. Diaminohydroxyphosphoribosylaminopryrimidine deaminase (25drapp) (EC 3.5.4.26), encoded by ribD [ECSP_0481].
- 5-Amino-6-(5'-phosphoribosylamino)uracil + H+ + NADPH => 5-Amino-6-(5'-phosphoribitylamino)uracil + NADP+ in the cytosol. 5-amino-6-(5-phosphoribosylamino)uracil reductase (EC 1.1.1.193), encoded by ribD [ECSP_0481].
- 5-Amino-6-(5'-phosphoribitylamino)uracil + H2O => 4-(1-D-Ribitylamino)-5-aminouracil + Phosphate in the cytosol. Pyrimidine phosphatase (EC 3.1.3.104, 3.1.3.-), no gene assigned.
- ATP + GTP => AMP + Guanosine 3'-diphosphate 5'-triphosphate + H+ in the cytosol. GTP diphosphokinase (EC 2.7.6.5), encoded by relA [ECSP_3736].
- Guanosine 3'-diphosphate 5'-triphosphate + H2O => GTP + Diphosphate in the cytosol. Guanosine 3'-diphosphate 5'-triphosphate 3'-diphosphatase (EC 3.1.7.2), encoded by spoT [ECSP_4644].
- Guanosine 3'-diphosphate 5'-triphosphate + H2O => H+ + Phosphate + Guanosine 3',5'-bis(diphosphate) in the cytosol. Guanosine-5'-triphosphate,3'-diphosphate diphosphatase (EC 3.6.1.40, 3.6.1.11), encoded by gpp [ECSP_4827].
- 4-Amino-5-hydroxymethyl-2-methylpyrimidine + ATP => 4-Amino-2-methyl-5-phosphomethylpyrimidine + ADP + H+ in the cytosol. Hydroxymethylpyrimidine kinase (ATP) (EC 2.7.1.49), encoded by thiD [ECSP_2898] or pdxK [ECSP_3366].
- ATP + Lipoate => Lipoyl-AMP + Diphosphate in the cytosol. Lipoate-ATP adenylate transferase (EC 6.3.1.20, 2.7.7.63), encoded by ECSP_5469.
- Lipoyl-AMP => AMP + Lipoate (protein bound) in the cytosol. Lipoyl-adenylate protein ligase, encoded by ECSP_5469.
- H+ + Octanoyl-ACP (n-C8:0ACP) => Acyl carrier protein + Octanoate (protein bound) in the cytosol. Lipoyl(octanoyl) transferase, encoded by lipB [ECSP_0683].
- S-Adenosyl-L-methionine + Malonyl CoA => S-Adenosyl-L-homocysteine + Malonyl-CoA methyl ester in the cytosol. Malonyl-CoA methyltransferase, encoded by bioC [ECSP_0873].
- H+ + Malonyl-[acyl-carrier protein] + Malonyl-CoA methyl ester => CO2 + CoA + 3-Oxo-glutaryl-[acyl-carrier protein] methyl ester in the cytosol. 3-Oxo-glutaryl-[ACP] methyl ester synthase, encoded by fabH [ECSP_1392].
- H+ + NADPH + 3-Oxo-glutaryl-[acyl-carrier protein] methyl ester => 3-Hydroxyglutaryl-[acyl-carrier protein] methyl ester + NADP+ in the cytosol. 3-Oxo-glutaryl-[ACP] methyl ester reductase, encoded by fabG [ECSP_1394].
- 3-Hydroxyglutaryl-[acyl-carrier protein] methyl ester => Enoylglutaryl-[acyl-carrier protein] methyl ester + H2O in the cytosol. 3-Oxo-glutaryl-[ACP] methyl ester dehydratase (EC 4.2.1.59), encoded by fabZ [ECSP_0179].
- Enoylglutaryl-[acyl-carrier protein] methyl ester + H+ + NADPH => Glutaryl-[acyl-carrier protein] methyl ester + NADP+ in the cytosol. Enoylglutaryl-[ACP] methyl ester reductase (EC 1.3.1.10), encoded by fabI [ECSP_1809].
- Glutaryl-[acyl-carrier protein] methyl ester + H+ + Malonyl-[acyl-carrier protein] => Acyl carrier protein + CO2 + 3-Oxo-pimeloyl-[acyl-carrier protein] methyl ester in the cytosol. 3-Oxo-pimeloyl-[ACP] methyl ester synthase, encoded by fabB [ECSP_3198].
- H+ + NADPH + 3-Oxo-pimeloyl-[acyl-carrier protein] methyl ester => 3-Hydroxypimeloyl-[acyl-carrier protein] methyl ester + NADP+ in the cytosol. 3-Oxo-pimeloyl-[ACP] methyl ester reductase, encoded by fabG [ECSP_1394].
- 3-Hydroxypimeloyl-[acyl-carrier protein] methyl ester => Enoylpimeloyl-[acyl-carrier protein] methyl ester + H2O in the cytosol. 3-Oxo-pimeloyl-[ACP] methyl ester dehydratase (EC 4.2.1.59), encoded by fabZ [ECSP_0179].
- Enoylpimeloyl-[acyl-carrier protein] methyl ester + H+ + NADPH => NADP+ + Pimeloyl-[acyl-carrier protein] methyl ester in the cytosol. Enoylpimeloyl-[ACP] methyl ester reductase (EC 1.3.1.10), encoded by fabI [ECSP_1809].
- H2O + Pimeloyl-[acyl-carrier protein] methyl ester => Methanol + Pimeloyl-[acyl-carrier protein] in the cytosol. Pimeloyl-[ACP] methyl ester esterase (EC 3.1.1.85), encoded by bioH [ECSP_4362].
- H2O + NAD+ => AMP + 2 H+ + NMN in the cytosol. NAD diphosphatase (EC 3.6.1.22, 3.6.1.9), encoded by nudC [ECSP_5066] or ligA [ECSP_3359].
- ATP + H+ + NMN => NAD+ + Diphosphate in the cytosol. Nicotinamide-nucleotide adenylyltransferase (EC 2.7.7.18, 2.7.7.1), encoded by nadR [ECSP_5472] or nadD [ECSP_0692].
- H2O + NMN => Ammonium + Nicotinate D-ribonucleotide in the cytosol. Nicotinamide-nucleotide amidase (EC 3.5.1.42), no gene assigned.
- H2O + NMN => H+ + Nicotinamide + Alpha-D-Ribose 5-phosphate in the cytosol. NMN nucleosidase (EC 3.2.2.14), no gene assigned.
- H2O + Nicotinamide => Nicotinate + Ammonium in the cytosol. Nicotinamidase (EC 3.5.1.19), encoded by pncA [ECSP_2337].
- ATP + NAD+ => ADP + H+ + NADP+ in the cytosol. NAD kinase (EC 2.7.1.23), encoded by nadK [ECSP_3559].
- H2O + NAD+ => ADPribose + H+ + Nicotinamide in the cytosol. NAD nucleosidase (EC 3.5.1.-, 3.2.2.5, 3.2.2.6), no gene assigned.
- Chorismate <=> Isochorismate in the cytosol. Isochorismate synthase (EC 5.4.4.2), encoded by menF [ECSP_3143].
- H2O + Isochorismate => 2,3-Dihydro-2,3-dihydroxybenzoate + Pyruvate in the cytosol. Isochorismatase (EC 3.3.2.1), encoded by entB [ECSP_0649].
- H2O + NADP+ => NAD+ + Phosphate in the cytosol. NADP phosphatase (EC 3.1.3.2, 3.1.3.-, 3.1.3.1), no gene assigned.
- ATP + Deamino-NAD+ + Ammonium => AMP + H+ + NAD+ + Diphosphate in the cytosol. NAD synthase (nh3) (EC 6.3.5.1, 6.3.1.5), encoded by nadE [ECSP_2308].
- Chorismate => Isochorismate in the cytosol. Isochorismate synthase (EC 5.4.4.2), encoded by entC [ECSP_0647].
- 3-Methyl-2-oxobutanoate + H2O + 5,10-Methylenetetrahydrofolate => 2-Dehydropantoate + 5,6,7,8-Tetrahydrofolate in the cytosol. 3-methyl-2-oxobutanoate hydroxymethyltransferase (EC 2.1.2.11), encoded by panB [ECSP_0135].
- 2-Dehydropantoate + H+ + NADPH => NADP+ + (R)-Pantoate in the cytosol. 2-dehydropantoate 2-reductase (EC 1.1.1.169), encoded by panE [ECSP_0493] or ilvC [ECSP_4823].
- ATP + H+ + Octanoate (n-C8:0) => AMP + Octanoate (protein bound) + Diphosphate in the cytosol. Octanoate non-lipoylated apo domain ligase, encoded by ECSP_5469.
- S-Adenosyl-L-methionine + NADPH + L-Tyrosine => P-Cresol + 5'-Deoxyadenosine + Dehydroglycine + H+ + L-Methionine + NADP+ in the cytosol. Tyrosine lyase (EC 4.1.99.19), encoded by thiG [ECSP_5061].
- ATP + Thiamin => ADP + H+ + Thiamin monophosphate in the cytosol. Thiamine kinase (EC 2.7.1.89), encoded by thiK [ECSP_1408].
- D-biotin d-sulfoxide + H+ + NADH => Biotin + H2O + NAD+ in the cytosol. Biotin sulfoxide reductase, encoded by bisC [ECSP_4547].
- H2O + NMN => Phosphate + N Ribosylnicotinamide in the extracellular space. Nmn hydrolysis (EC 3.1.3.5, 3.1.3.-), encoded by ygcM [ECSP_3714].
- ATP + N Ribosylnicotinamide => ADP + H+ + NMN in the cytosol. Ribosylnicotinamide kinase (EC 2.7.1.22), encoded by nadR [ECSP_5472].
- D-biotin d-sulfoxide + H+ + NADPH => Biotin + H2O + NADP+ in the cytosol. Biotin sulfoxide reductase (EC 1.-.-.-), encoded by bisC [ECSP_4547].